MNXR156284: Formation of Ethylmalonic Acid

Reaction: (2S)-ethylmalonyl-CoA + H2O = H(+) + ethylmalonate(2-) + CoA
Mass and charge balanced.

The same reaction in each source database:
- BiGG ETHMALACc (Formation of Ethylmalonic Acid): Coenzyme A + H+ + Ethylmalonic Acid = H2O H2O + Ethylmalonyl Coenzyme A
